Organism: Homo sapiens

Subunits:
Amyloid beta A4 precursor protein-binding family A member 1 (APBA1, UniProt Q02410). Putative function in synaptic vesicle exocytosis by binding to Munc18-1, an essential component of the synaptic vesicle exocytotic machinery. May modulate processing of the beta-amyloid precursor protein (APP) and hence formation of beta-APP.
Peripheral plasma membrane protein CASK (CASK, UniProt O14936), EC 2.7.11.1. Multidomain scaffolding protein with a role in synaptic transmembrane protein anchoring and ion channel trafficking. Contributes to neural development and regulation of gene expression via interaction with the transcription factor TRB1. Binds to cell-surface proteins, including amyloid precursor protein, neurexins and syndecans. May mediate a link between the extracellular matrix and the actin cytoskeleton via its interaction with syndecan and with the actin/spectrin-binding protein 4.1
Disks large homolog 1 (DLG1, UniProt Q12959)
Protein lin-7 homolog A (LIN7A, UniProt O14910). Plays a role in establishing and maintaining the asymmetric distribution of channels and receptors at the plasma membrane of polarized cells. Forms membrane-associated multiprotein complexes that may regulate delivery and recycling of proteins to the correct membrane domains. The tripartite complex composed of LIN7 (LIN7A, LIN7B or LIN7C), CASK and APBA1 may have the potential to couple synaptic vesicle exocytosis to cell adhesion in brain. Ensures the proper localization of GRIN2B (subunit 2B of the NMDA receptor) to neuronal postsynaptic density and may function in localizing synaptic vesicles at synapses where it is recruited by beta-catenin and cadherin. Required to localize Kir2 channels, GABA transporter (SLC6A12) and EGFR/ERBB1, ERBB2, ERBB3 and ERBB4 to the basolateral membrane of epithelial cells

Enzyme or complex: LIN2-LIN7-SAP97-MINT1 complex